MNXR119883: reaction in the MetaNetX namespace

Reaction: N1-Hydroxy-roquefortine C (MNXM1100782) + an oxidized flavin (MNXM729100) + H2O (WATER) = (4E)-4-(1H-Imidazol-5-ylmethylidene)-9-(2-methylbut-3-en-2-yl)-2,5,16-triazatetracyclo[7.7.0.02,7.010,15]hexadeca-10,12,14-triene-3,6-dione (MNXM1100969) + a reduced flavin (MNXM728238) + O2 (MNXM735438)
Not balanced or not checked.
Compounds:
- N1-Hydroxy-roquefortine C (MNXM1100782; chebi:181953), C22H23N5O3, charge 0, SMILES C=CC(C)(C)C12CC3C(=O)N/C(=C/C4=CN=CN4)C(=O)N3C1N(O)C1=C2C=CC=C1
- an oxidized flavin (MNXM729100; chebi:60531), C12H8N4O2*, charge -1, SMILES [*]N1C2=CC(C)=C(C)C=C2N=C2C(=O)[N-]C(=O)N=C21
- H2O (WATER; mnx:WATER), H2O, charge 0, SMILES [H]O[H]
- (4E)-4-(1H-Imidazol-5-ylmethylidene)-9-(2-methylbut-3-en-2-yl)-2,5,16-triazatetracyclo[7.7.0.02,7.010,15]hexadeca-10,12,14-triene-3,6-dione (MNXM1100969; chebi:182411), C22H23N5O2, charge 0, SMILES C=CC(C)(C)C12CC3C(=O)N/C(=C/C4=CN=CN4)C(=O)N3C1NC1=C2C=CC=C1
- a reduced flavin (MNXM728238; chebi:62787), C12H11N4O2*, charge 0, SMILES [*]N1C2=CC(C)=C(C)C=C2NC2=C1NC(=O)NC2=O
- O2 (MNXM735438; chebi:15379), O2, charge 0, SMILES O=O
EC numbers: 1.14.14

The same reaction in each source database:
- MetaCyc RXN-16141: roquefortine C + a reduced [NADPH-hemoprotein reductase] + dioxygen => N1-hydroxy-roquefortine C + an oxidized [NADPH-hemoprotein reductase] + H2O
